Pathway figure: Mechanisms for visual chromophore production in the retina relevant to cone pigment regeneration
Paper: Retinoid isomerase inhibitors impair but do not block mammalian cone photoreceptor function. Philip D. Kiser, et al. J Gen Physiol. 2018 Apr 2;150(4):571-590. PMC5881442, F1
Candidate Homo sapiens genes, from OCR of the figure and alias matching: RPE65, RPE, F2
Candidate Mus musculus genes, from OCR of the figure and alias matching: Rpe65, Rpe, Os

Caption: Mechanisms for visual chromophore production in the retina relevant to cone pigment regeneration. Cone-mediated vision is initiated by photoisomerization of 11-cis-retinaldehyde bound to cone visual pigments, a process that leads to pigment activation and initiation of phototransduction. Photoisomerization leads to the release of all-trans-retinaldehyde from the visual pigment, which must be regenerated to allow for sustained visual function. Two enzymatic systems are thought to contribute to 11-cis-retinaldehyde production for the regeneration of cone pigments. The classical RPE65-dependent visual cycle pathway involves enzymes and retinoid-binding proteins located in photoreceptor outer segments and the RPE. This pathway is also critically involved in rod pigment regeneration. The RPE can store 11-cis-retinoids either in the form of 11-cis-retinaldehyde or 11-cis-retinol complexed with cellular retinaldehyde-binding proteins or, in some species, as 11-cis-retinyl esters. A second cone-specific enzymatic pathway, which is believed to be RPE65 independent and mechanistically distinct from the classical visual cycle, may involve enzymes and binding protein components located in cones and Müller cells. This pathway could generate the 11-cis-retinoids that are present in Müller glia, but such compounds could also originate in the RPE and be transferred through the retina to the Müller cells. Müller cells can store 11-cis-retinoids by the same mechanisms as used by RPE, but the extent of 11-cis-retinyl ester formation is species dependent, typically being higher in diurnal animals. Selective regeneration of cone visual pigments relies on the unique ability of cones to use 11-cis-retinol delivered by Müller cells to form the necessary visual chromophore 11-cis-retinaldehyde. 11-cis-retinaldehyde also can be generated in situ in a light-dependent fashion via photoisomerization of all-trans-retinaldehyde-phosphatidylethanolamine Schiff base adducts. In this figure, solid lines indicate established pathways, whereas dashed lines indicate processes that are either hypothetical or not yet fully characterized. 11cRAL, 11-cis-retinaldehyde; 11cROL, 11-cis-retinol; atRAL, all-trans-retinaldehyde; atRE, all-trans-retinyl ester; atROL, all-trans-retinol; hν, a photon; PE, phosphatidylethanolamine.
